benzaldehyde dehydrogenase (NADP(+))
Rhea reaction RHEA:21660

Enzyme classification: EC 1.2.1.7, benzaldehyde dehydrogenase (NADP(+))
Equation: benzaldehyde + NADP(+) + H2O = benzoate + NADPH + 2 H(+)
Left side:
- benzaldehyde: CHEBI:17169; formula C7H6O, charge 0; SMILES O=Cc1ccccc1
- NADP(+) [NADP(3−)]: CHEBI:58349; formula C21H25N7O17P3, charge -3; SMILES NC(=O)c1ccc[n+]([C@@H]2O[C@H](COP(=O)([O-])OP(=O)([O-])OC[C@H]3O[C@@H](n4cnc5c(N)ncnc54)[C@H](OP(=O)([O-])[O-])[C@@H]3O)[C@@H](O)[C@H]2O)c1
- H2O [water]: CHEBI:15377; formula H2O, charge 0; SMILES O
Right side:
- benzoate: CHEBI:16150; formula C7H5O2, charge -1; SMILES O=C([O-])c1ccccc1
- NADPH [NADPH(4−)]: CHEBI:57783; formula C21H26N7O17P3, charge -4; SMILES NC(=O)C1=CN([C@@H]2O[C@H](COP(=O)([O-])OP(=O)([O-])OC[C@H]3O[C@@H](n4cnc5c(N)ncnc54)[C@H](OP(=O)([O-])[O-])[C@@H]3O)[C@@H](O)[C@H]2O)C=CC1
- 2 x H(+) [hydron]: CHEBI:15378; formula H, charge 1; SMILES [H+]
Reaction SMILES (left to right): [H]C(=O)C1=CC=CC=C1.NC(=O)C1=CC=C[N+]([C@@H]2O[C@H](COP(=O)([O-])OP(=O)([O-])OC[C@H]3O[C@@H](N4C=NC5=C4N=CN=C5N)[C@H](OP(=O)([O-])[O-])[C@@H]3O)[C@@H](O)[C@H]2O)=C1.[H]O[H]>>O=C([O-])C1=CC=CC=C1.NC(=O)C1=CN([C@@H]2O[C@H](COP(=O)([O-])OP(=O)([O-])OC[C@H]3O[C@@H](N4C=NC5=C4N=CN=C5N)[C@H](OP(=O)([O-])[O-])[C@@H]3O)[C@@H](O)[C@H]2O)C=CC1.[H+].[H+]
Status: approved, chemically balanced.
Gene Ontology function: GO:0018477 benzaldehyde dehydrogenase (NADP+) activity
Cross-references: MetaCyc BENZALDEHYDE-DEHYDROGENASE-NADP%2b-RXN; KEGG R01420
Specific form of: an aldehyde + NADP(+) + H2O = a carboxylate + NADPH + 2 H(+) (RHEA:11888)

Enzymes curated in Swiss-Prot (11 proteins, 7 organisms):
- Escherichia coli (strain K12): puuC, Gamma-glutamyl-gamma-aminobutyraldehyde dehydrogenase (P23883; experimental; PMID:18668238)
- Homo sapiens (Human): ALDH3A1, Aldehyde dehydrogenase 3A1 (P30838; physiological direction left-to-right; by similarity); ALDH3B1, Aldehyde dehydrogenase family 3 member B1 (P43353; physiological direction left-to-right; experimental; PMID:17382292)
- Rattus norvegicus (Rat): Aldh3a1, Aldehyde dehydrogenase 3A1 (P11883; physiological direction left-to-right; experimental; PMID:2831537); Aldh3b1, Aldehyde dehydrogenase family 3 member B1 (Q5XI42; physiological direction left-to-right; by similarity)
- Bos taurus (Bovine): ALDH3A1, Aldehyde dehydrogenase 3A1 (P30907; physiological direction left-to-right; by similarity); ALDH3B1, Aldehyde dehydrogenase family 3 member B1 (Q1JPA0; physiological direction left-to-right; by similarity)
- Canis lupus familiaris (Dog) (Canis familiaris): ALDH3A1, Aldehyde dehydrogenase 3A1 (A3RF36; physiological direction left-to-right; by similarity)
- Mus musculus (Mouse): Aldh3a1, Aldehyde dehydrogenase 3A1 (P47739; physiological direction left-to-right; by similarity); Aldh3b1, Aldehyde dehydrogenase family 3 member B1 (Q80VQ0; physiological direction left-to-right; by similarity)
- Pseudomonas putida (Arthrobacter siderocapsulatus): mdlD, NAD(P)-dependent benzaldehyde dehydrogenase (Q84DC3)

Literature: PMID:13108854, PMID:4383635, PMID:12670968, PMID:29122986
